Reactions with no subsystem in Thermotoga maritima (part 2 of 3)
Subsystem of Zhang2009 - Genome-scale metabolic network of Thermotoga maritima (BioModels MODEL1507180048), a genome-scale metabolic model of Thermotoga maritima. It holds 495 reactions and 364 genes.

reaction | equation | compartment | EC | gene rule | PMID
glutamate synthase (NADPH) | 2-Oxoglutarate + L-Glutamine + H+ + Nicotinamide adenine dinucleotide phosphate - reduced => 2 L-Glutamate + Nicotinamide adenine dinucleotide phosphate | cytoplasm | 1.4.1.13 | TM_0397 and (TM_1217 or TM_1640) | -
formimidoyltransferase cyclodeaminase | 5-Formiminotetrahydrofolate + L-Glutamate <=> N-Formimidoyl-L-glutamate + H+ + 5,6,7,8-Tetrahydrofolate | cytoplasm | - | TM_0843 | -
5-Formyltetrahydrofolate | 5-Formyltetrahydrofolate + L-Glutamate + H+ => N-Formyl-L-glutamate + 5,6,7,8-Tetrahydrofolate | cytoplasm | 2.1.2.5 | TM_0843 | -
glutamate racemase | D-Glutamate <=> L-Glutamate | cytoplasm | 5.1.1.3 | - | -
Glutamyl-tRNA synthetase | ATP + L-Glutamate + tRNA (Glu) => AMP + L-Glutamyl-tRNA(Glu) + Diphosphate | cytoplasm | 6.1.1, 6.1.1.17, 6.1.1.24 | TM_1875 or TM_1351 | -
Glutamyl-tRNA synthetase (Gln) | ATP + L-Glutamate + tRNA(Gln) => AMP + glutrna_gln + Diphosphate | cytoplasm | 6.1.1.24 | TM_1875 or TM_1351 | -
glutamyl-tRNA(Gln) amidotransferase | ATP + L-Glutamine + glutrna_gln + H2O => ADP + L-Glutaminyl-tRNA(Gln) + L-Glutamate + H+ + Phosphate | cytoplasm | 6.3.5.7 | TM_1272 and TM_1273 and TM_0252 | -
histidinol-phosphate transaminase reversible | L-Glutamate + 3-(Imidazol-4-yl)-2-oxopropyl phosphate <=> 2-Oxoglutarate + L-Histidinol phosphate | cytoplasm | 2.6.1.9 | TM_1040 | -
isocitrate dehydrogenase (NADP) | Isocitrate + Nicotinamide adenine dinucleotide phosphate <=> 2-Oxoglutarate + CO2 + Nicotinamide adenine dinucleotide phosphate - reduced | cytoplasm | 1.1.1.42 | TM_1148 | -
L-Cysteate:2-oxoglutarate aminotransferase | L-Cysteate + 2-Oxoglutarate <=> 3-Sulfopyruvate + L-Glutamate | cytoplasm | 2.6.1.1 | TM_1698 or TM_1255 | -
leucine transaminase | 2-Oxoglutarate + L-Leucine <=> 4-Methyl-2-oxopentanoate + L-Glutamate | cytoplasm | 2.6.1.42, 2.6.1.6, 2.6.1.67 | TM_0831 | -
phenylalanine transaminase | 2-Oxoglutarate + L-Phenylalanine <=> L-Glutamate + Phenylpyruvate | cytoplasm | 2.6.1.1, 2.6.1.5, 2.6.1.57 | TM_1040 or (TM_1698 or TM_1255) | -
tyrosine transaminase | 2-Oxoglutarate + L-Tyrosine <=> 3-(4-Hydroxyphenyl)pyruvate + L-Glutamate | cytoplasm | 2.6.1.1, 2.6.1.5, 2.6.1.57 | TM_1040 or (TM_1698 or TM_1255) | -
prephenate dehydrogenase reversible | Nicotinamide adenine dinucleotide + Prephenate <=> 3-(4-Hydroxyphenyl)pyruvate + CO2 + Nicotinamide adenine dinucleotide - reduced | cytoplasm | - | TM_0344 | -
valine transaminase | 2-Oxoglutarate + L-Valine <=> 3-Methyl-2-oxobutanoate + L-Glutamate | cytoplasm | 2.6.1.42, 2.6.1.6 | TM_0831 | -
2-isopropylmalate synthase | 3-Methyl-2-oxobutanoate + Acetyl-CoA + H2O => 3-Carboxy-3-hydroxy-4-methylpentanoate + Coenzyme A + H+ | cytoplasm | 2.3.3.13 | TM_0552 or TM_0553 | -
2-isopropylmalate hydratase | 2-Isopropylmaleate + H2O <=> 3-Carboxy-3-hydroxy-4-methylpentanoate | cytoplasm | 4.2.1.33 | TM_0554 and TM_0555 | -
3-methyl-2-oxobutanoate hydroxymethyltransferase | 3-Methyl-2-oxobutanoate + H2O + 5,10-Methylenetetrahydrofolate => 2-Dehydropantoate + 5,6,7,8-Tetrahydrofolate | cytoplasm | 2.1.2.11 | TM_1728 | -
2-dehydropantoate 2-reductase | 2-Dehydropantoate + H+ + Nicotinamide adenine dinucleotide phosphate - reduced => Nicotinamide adenine dinucleotide phosphate + (R)-Pantoate | cytoplasm | 1.1.1.169 | TM_0550 | -
prephenate dehydratase | H+ + Prephenate <=> CO2 + H2O + Phenylpyruvate | cytoplasm | - | TM_0155 | -
ferredoxin oxidoreductase | 2-Oxoglutarate + Coenzyme A + ferredoxin (oxidized form 4:2) => CO2 + ferredoxin (reduced form 4:2) + H+ + Succinyl-CoA | cytoplasm | - | (TM_1164 and TM_1165) or (TM_0405 and TM_0406) | -
Official Name Ferredoxin hydrogenase | ferredoxin (reduced form 4:2) + 2 H+ => ferredoxin (oxidized form 4:2) + H2 | cytoplasm | - | TM_1426 and TM_1425 and TM_1424 | -
pyruvate synthase | Coenzyme A + ferredoxin (oxidized form 4:2) + Pyruvate <=> Acetyl-CoA + CO2 + ferredoxin (reduced form 4:2) + H+ | cytoplasm | - | TM_0015 and TM_0016 and TM_0017 and TM_0018 | -
acetyl-CoA carboxylase | Acetyl-CoA + ATP + Bicarbonate => ADP + H+ + Malonyl-CoA + Phosphate | cytoplasm | 6.4.1.2 | TM_0716 and TM_0717 | -
citrate synthase | Acetyl-CoA + H2O + Oxaloacetate => Citrate + Coenzyme A + H+ | cytoplasm | 2.3.3.1, 2.3.3.16, 2.3.3.3 | TM_0290 | -
aconitase | Citrate <=> Isocitrate | cytoplasm | 4.2.1.3 | TM_0291 and TM_0292 | -
homoserine O-trans-acetylase | Acetyl-CoA + L-Homoserine => O-Acetyl-L-homoserine + Coenzyme A | cytoplasm | 2.3.1.31 | TM_0881 | -
O-acetylhomoserine (thiol)-lyase | O-Acetyl-L-homoserine + Hydrogen sulfide => Acetate + H+ + L-Homocysteine | cytoplasm | 2.5.1.49 | TM_0882 | -
adenosylhomocysteinase | S-Adenosyl-L-homocysteine + H2O <=> Adenosine + L-Homocysteine | cytoplasm | - | TM_0172 | -
purine-nucleoside phosphorylase (Adenosine) | Adenosine + Phosphate <=> Adenine + alpha-D-Ribose 1-phosphate | cytoplasm | 2.4.2.1 | TM_1737 or TM_1596 | -
adenine phosphoribosyltransferase | Adenine + 5-Phospho-alpha-D-ribose 1-diphosphate => AMP + Diphosphate | cytoplasm | 2.4.2.7, 2.4.2.8 | TM_1384 | -
S-adenosylhomocysteine nucleosidase reversible | S-Adenosyl-L-homocysteine + H2O <=> Adenine + S-Ribosyl-L-homocysteine | cytoplasm | 3.2.2.9 | TM_1129 | -
purine-nucleoside phosphorylase (Deoxyadenosine) | Deoxyadenosine + Phosphate <=> 2-Deoxy-D-ribose 1-phosphate + Adenine | cytoplasm | 2.4.2.1 | TM_1737 or TM_1596 | -
phosphopentomutase 2 (deoxyribose) | 2-Deoxy-D-ribose 1-phosphate <=> 2-Deoxy-D-ribose 5-phosphate | cytoplasm | 5.4.2.7 | TM_0167 | -
Deoxyribokinase reversible | ATP + Deoxyribose <=> 2-Deoxy-D-ribose 5-phosphate + ADP + H+ | cytoplasm | - | TM_0960 | -
deoxyribose-phosphate aldolase reversible | 2-Deoxy-D-ribose 5-phosphate <=> Acetaldehyde + Glyceraldehyde 3-phosphate | cytoplasm | - | TM_1559 | -
acetaldehyde dehydrogenase (acetylating) | Acetaldehyde + Coenzyme A + Nicotinamide adenine dinucleotide => Acetyl-CoA + H+ + Nicotinamide adenine dinucleotide - reduced | cytoplasm | - | TM_0111 and TM_0920 | -
serine O-acetyltransferase | Acetyl-CoA + L-Serine <=> O-Acetyl-L-serine + Coenzyme A | cytoplasm | 2.3.1.30 | TM_0666 | -
cysteine synthase | O-Acetyl-L-serine + Hydrogen sulfide => Acetate + L-Cysteine + H+ | cytoplasm | 2.5.1.47, 2.5.1.65 | TM_0665 or TM_0882 | -
Cysteinyl-tRNA synthetase | ATP + L-Cysteine + tRNA(Cys) => AMP + L-Cysteinyl-tRNA(Cys) + Diphosphate | cytoplasm | 6.1.1.15, 6.1.1.16 | TM_1410 or TM_0719 | -
metb1 (rev) | O-Acetyl-L-homoserine + L-Cysteine => Acetate + L-Cystathionine + H+ | cytoplasm | - | TM_1270 | -
O-succinylhomoserine lyase (L-cysteine) | L-Cysteine + O-Succinyl-L-homoserine => L-Cystathionine + H+ + Succinate | cytoplasm | 2.5.1.48 | TM_1270 or TM_0882 | -
O-succinylhomoserine lyase (elimination), reversible | H2O + O-Succinyl-L-homoserine <=> 2-Oxobutanoate + H+ + Ammonium + Succinate | cytoplasm | 2.5.1.48, 4.2.99.9, 4.3.1 | TM_1270 | -
succinate dehydrogenase | Flavin adenine dinucleotide oxidized + Succinate <=> Flavin adenine dinucleotide reduced + Fumarate | cytoplasm | 1.3.5.1 | TM_0428 and TM_0427 | -
L-aspartase | L-Aspartate <=> Fumarate + Ammonium | cytoplasm | 4.3.1.1 | TM_0444 | -
fumarase | Fumarate + H2O <=> L-Malate | cytoplasm | 4.2.1.2 | TM_0540 and TM_0541 | -
malate dehydrogenase | L-Malate + Nicotinamide adenine dinucleotide <=> H+ + Nicotinamide adenine dinucleotide - reduced + Oxaloacetate | cytoplasm | 1.1.1.299, 1.1.1.37 | TM_1867 | -
oxaloacetate decarboxylase | H+ + Oxaloacetate => CO2 + Pyruvate | cytoplasm | 1.1.1.38, 1.1.1.40, 4.1.1.3 | TM_0128 and TM_0880 | -
dihydrodipicolinate synthase | L-Aspartate 4-semialdehyde + Pyruvate => 2,3-Dihydrodipicolinate + 2 H2O + H+ | cytoplasm | - | TM_1521 | -
dihydrodipicolinate reductase (NADH) reversible | 2,3-Dihydrodipicolinate + H+ + Nicotinamide adenine dinucleotide - reduced <=> Nicotinamide adenine dinucleotide + 2,3,4,5-Tetrahydrodipicolinate | cytoplasm | 1.3.1.26 | TM_1520 | -
L-2,3,4,5-tetrahydrodipicolinate N2-acetyltransferase | Acetyl-CoA + H2O + 2,3,4,5-Tetrahydrodipicolinate => Coenzyme A + N-Acetyl-L-2-amino-6-oxopimelate | cytoplasm | 2.3.1.-, 2.3.1.89 | TM_1519 | -
1-deoxy-D-xylulose 5-phosphate synthase | Glyceraldehyde 3-phosphate + H+ + Pyruvate => CO2 + 1-deoxy-D-xylulose 5-phosphate | cytoplasm | 2.2.1.7 | TM_1770 | -
1-deoxy-D-xylulose-5-phosphate reductoisomerase | 1-deoxy-D-xylulose 5-phosphate + H+ + Nicotinamide adenine dinucleotide phosphate - reduced <=> 2-C-methyl-D-erythritol 4-phosphate + Nicotinamide adenine dinucleotide phosphate | cytoplasm | - | TM_0889 | -
2-C-methyl-D-erythritol 4-phosphate cytidylyltransferase | 2-C-methyl-D-erythritol 4-phosphate + CTP + H+ => 4-(cytidine 5'-diphospho)-2-C-methyl-D-erythritol + Diphosphate | cytoplasm | 2.7.7.60 | TM_1393 | -
4-(cytidine 5'-diphospho)-2-C-methyl-D-erythritol kinase | 4-(cytidine 5'-diphospho)-2-C-methyl-D-erythritol + ATP => 2-phospho-4-(cytidine 5'-diphospho)-2-C-methyl-D-erythritol + ADP + H+ | cytoplasm | 2.7.1.148 | TM_1383 | -
2-C-methyl-D-erythritol 2,4-cyclodiphosphate synthase | 2-phospho-4-(cytidine 5'-diphospho)-2-C-methyl-D-erythritol => 2-C-methyl-D-erythritol 2,4-cyclodiphosphate + CMP | cytoplasm | 4.6.1.12 | TM_0647 | -
2C-methyl-D-erythritol 2,4 cyclodiphosphate dehydratase | 2-C-methyl-D-erythritol 2,4-cyclodiphosphate + Nicotinamide adenine dinucleotide - reduced => 1-hydroxy-2-methyl-2-(E)-butenyl 4-diphosphate + H2O + Nicotinamide adenine dinucleotide | cytoplasm | - | TM_0891 | -
1-hydroxy-2-methyl-2-(E)-butenyl 4-diphosphate reductase (ipdp) | 1-hydroxy-2-methyl-2-(E)-butenyl 4-diphosphate + H+ + Nicotinamide adenine dinucleotide - reduced => H2O + Isopentenyl diphosphate + Nicotinamide adenine dinucleotide | cytoplasm | 1.17.1.2 | TM_1444 | -
dimethylallyltranstransferase | Dimethylallyl diphosphate + Isopentenyl diphosphate => Geranyl diphosphate + Diphosphate | cytoplasm | 2.5.1.1 | TM_0161 | -
geranyltranstransferase | Geranyl diphosphate + Isopentenyl diphosphate => Farnesyl diphosphate + Diphosphate | cytoplasm | 2.5.1.10 | TM_0161 | -
Octaprenyl pyrophosphate synthase | Farnesyl diphosphate + 5 Isopentenyl diphosphate => all-trans-Octaprenyl diphosphate + 5 Diphosphate | cytoplasm | 2.5.1.90 | TM_1535 | -
Undecaprenyl diphosphate synthase | Farnesyl diphosphate + 8 Isopentenyl diphosphate => 8 Diphosphate + Undecaprenyl diphosphate | cytoplasm | 2.5.1, 2.5.1.31, 2.5.1. | TM_1398 | -
isopentenyl-diphosphate D-isomerase | Isopentenyl diphosphate <=> Dimethylallyl diphosphate | cytoplasm | 5.3.3.2 | - | -
thiazole phosphate synthesis | ATP + L-Cysteine + 1-deoxy-D-xylulose 5-phosphate + L-Tyrosine => 4-Hydroxy-benzyl alcohol + 4-Methyl-5-(2-phosphoethyl)-thiazole + L-Alanine + AMP + CO2 + H2O + H+ + Diphosphate | cytoplasm | - | TM_1267 | -
alanine racemase | L-Alanine <=> D-Alanine | cytoplasm | 5.1.1.1 | - | -
D-alanine-D-alanine ligase (reversible) | 2 D-Alanine + ATP => ADP + D-Alanyl-D-alanine + H+ + Phosphate | cytoplasm | 6.3.2.4 | TM_0259 | -
Alanyl-tRNA synthetase | L-Alanine + ATP + tRNA(Ala) => L-Alanyl-tRNA(Ala) + AMP + Diphosphate | cytoplasm | 6.1.1.7 | TM_1396 | -
serine-pyruvate aminotransferase | Pyruvate + L-Serine <=> L-Alanine + Hydroxypyruvate | cytoplasm | 2.6.1.51 | TM_1400 | -
glycerate dehydrogenase | H+ + Hydroxypyruvate + Nicotinamide adenine dinucleotide - reduced <=> (R)-Glycerate + Nicotinamide adenine dinucleotide | cytoplasm | - | TM_1401 | -
glycerate kinase | ATP + (R)-Glycerate => D-Glycerate 2-phosphate + ADP + H+ | cytoplasm | 2.7.1.165, 2.7.1.31 | TM_1585 | -
enolase | D-Glycerate 2-phosphate <=> H2O + Phosphoenolpyruvate | cytoplasm | 4.2.1.11 | TM_0877 | -
3-deoxy-D-arabino-heptulosonate 7-phosphate synthetase | D-Erythrose 4-phosphate + H2O + Phosphoenolpyruvate => 2-Dehydro-3-deoxy-D-arabino-heptonate 7-phosphate + Phosphate | cytoplasm | 2.5.1.54 | TM_0343 | -
3-dehydroquinate synthase | 2-Dehydro-3-deoxy-D-arabino-heptonate 7-phosphate => 3-Dehydroquinate + Phosphate | cytoplasm | 4.2.3.4 | TM_0348 | -
3-dehydroquinate dehydratase | 3-Dehydroquinate <=> 3-Dehydroshikimate + H2O | cytoplasm | - | TM_0349 | -
shikimate dehydrogenase | 3-Dehydroshikimate + H+ + Nicotinamide adenine dinucleotide phosphate - reduced <=> Nicotinamide adenine dinucleotide phosphate + Shikimate | cytoplasm | 1.1.1.25, 1.1.1.282 | TM_0346 | -
shikimate kinase | ATP + Shikimate => ADP + H+ + Shikimate 5-phosphate | cytoplasm | 2.7.1.71 | TM_0348 | -
3-phosphoshikimate 1-carboxyvinyltransferase | Phosphoenolpyruvate + Shikimate 5-phosphate <=> 5-O-(1-Carboxyvinyl)-3-phosphoshikimate + Phosphate | cytoplasm | 2.5.1.19 | TM_0345 | -
chorismate synthase | 5-O-(1-Carboxyvinyl)-3-phosphoshikimate => chorismate + Phosphate | cytoplasm | 4.2.3.5 | TM_0347 | -
anthranilate synthase | chorismate + L-Glutamine => Anthranilate + L-Glutamate + H+ + Pyruvate | cytoplasm | 4.1.3.27 | TM_0141 or TM_0142 | -
anthranilate phosphoribosyltransferase | Anthranilate + 5-Phospho-alpha-D-ribose 1-diphosphate => Diphosphate + N-(5-Phospho-D-ribosyl)anthranilate | cytoplasm | 2.4.2.18 | TM_0142 or TM_0141 | -
phosphoribosylanthranilate isomerase | N-(5-Phospho-D-ribosyl)anthranilate <=> 1-(2-Carboxyphenylamino)-1-deoxy-D-ribulose 5-phosphate | cytoplasm | 5.3.1.24 | TM_0139 | -
indole-3-glycerol-phosphate synthase | 1-(2-Carboxyphenylamino)-1-deoxy-D-ribulose 5-phosphate + H+ => C'-(3-Indolyl)-glycerol 3-phosphate + CO2 + H2O | cytoplasm | 4.1.1.48 | TM_0140 | -
tryptophan synthase (indoleglycerol phosphate) | C'-(3-Indolyl)-glycerol 3-phosphate + L-Serine => Glyceraldehyde 3-phosphate + H2O + L-Tryptophan | cytoplasm | - | TM_0137 and TM_0138 and TM_0539 | -
2-dehydro-3-deoxy-phosphogluconate aldolase | 2-Dehydro-3-deoxy-D-gluconate 6-phosphate <=> Glyceraldehyde 3-phosphate + Pyruvate | cytoplasm | - | TM_0066 | -
fructose-bisphosphate aldolase | D-Fructose 1,6-bisphosphate <=> Dihydroxyacetone phosphate + Glyceraldehyde 3-phosphate | cytoplasm | 4.1.2.13 | TM_0273 | -
alkaline phosphatase | Dihydroxyacetone phosphate + H2O => Dihydroxyacetone + Phosphate | cytoplasm | 3.1.3, 3.1.3.1, 3.1.3.2 | TM_0156 | -
Glycerol dehydrogenase reversible | Glycerol + Nicotinamide adenine dinucleotide <=> Dihydroxyacetone + H+ + Nicotinamide adenine dinucleotide - reduced | cytoplasm | - | TM_0423 | -
D-Fructose 1-phosphate D-glyceraldehyde-3-phosphate-lyase | D-Fructose 1-phosphate <=> Dihydroxyacetone phosphate + D-Glyceraldehyde | cytoplasm | 4.1.2.13 | TM_0273 | -
Sedoheptulose 1,7-bisphosphate D-glyceraldehyde-3-phosphate-lyase | Sedoheptulose 1,7-bisphosphate <=> Dihydroxyacetone phosphate + D-Erythrose 4-phosphate | cytoplasm | 4.1.2, 4.1.2.13 | TM_0273 | -
glycerol-3-phosphate dehydrogenase (NAD) | Glycerol 3-phosphate + Nicotinamide adenine dinucleotide <=> Dihydroxyacetone phosphate + H+ + Nicotinamide adenine dinucleotide - reduced | cytoplasm | 1.1.1.8, 1.1.1.94 | TM_1432 or TM_0378 | -
methylglyoxal synthase | Dihydroxyacetone phosphate => Methylglyoxal + Phosphate | cytoplasm | 4.2.3.3 | TM_1185 | -
aldose reductase (methylglyoxal) | H+ + Methylglyoxal + Nicotinamide adenine dinucleotide phosphate - reduced => Acetol + Nicotinamide adenine dinucleotide phosphate | cytoplasm | 1.1.1, 1.1.1.- | TM_0412 | -
Rhamnulose-1-phosphate aldolase | L-Rhamnulose 1-phosphate <=> Dihydroxyacetone phosphate + L-Lactaldehyde | cytoplasm | 4.1.2.19 | TM_1072 | -
triose-phosphate isomerase | Dihydroxyacetone phosphate <=> Glyceraldehyde 3-phosphate | cytoplasm | 5.3.1.1 | TM_0689 | -
glyceraldehyde-3-phosphate dehydrogenase | Glyceraldehyde 3-phosphate + Nicotinamide adenine dinucleotide + Phosphate <=> 3-Phospho-D-glyceroyl phosphate + H+ + Nicotinamide adenine dinucleotide - reduced | cytoplasm | 1.2.1.12, 1.2.1.59 | TM_0688 | -
phosphoglycerate kinase | 3-Phospho-D-glycerate + ATP <=> 3-Phospho-D-glyceroyl phosphate + ADP | cytoplasm | 2.7.2.3 | TM_0689 | -
Pyridoxal-5-phosphate synthase | Glyceraldehyde 3-phosphate + L-Glutamine + alpha-D-Ribose 5-phosphate => L-Glutamate + 3 H2O + H+ + Phosphate + Pyridoxal 5'-phosphate | cytoplasm | - | TM_0472 and TM_0473 | -
transaldolase | Glyceraldehyde 3-phosphate + Sedoheptulose 7-phosphate <=> D-Erythrose 4-phosphate + D-Fructose 6-phosphate | cytoplasm | 2.2.1.2 | TM_0295 | -
transketolase | D-Erythrose 4-phosphate + D-Xylulose 5-phosphate <=> D-Fructose 6-phosphate + Glyceraldehyde 3-phosphate | cytoplasm | 2.2.1.1 | TM_1762 or (TM_0953 and TM_0954) | -
mannose-6-phosphate isomerase | D-Mannose 6-phosphate <=> D-Fructose 6-phosphate | cytoplasm | 5.3.1.8 | TM_0736 | -
phosphofructokinase | ATP + D-Fructose 6-phosphate => ADP + D-Fructose 1,6-bisphosphate + H+ | cytoplasm | 2.7.1.11 | TM_0209 | -
fructose-bisphosphatase | D-Fructose 1,6-bisphosphate + H2O => D-Fructose 6-phosphate + Phosphate | cytoplasm | 3.1.3.11 | TM_1415 | -
phosphofructokinase (ppi-dependent | D-Fructose 6-phosphate + Diphosphate => D-Fructose 1,6-bisphosphate + H+ + Phosphate | cytoplasm | 2.7.1.90 | TM_0289 | -
glucose-6-phosphate isomerase | D-Glucose 6-phosphate <=> D-Fructose 6-phosphate | cytoplasm | 5.3.1.9 | TM_1385 | -
transketolase | alpha-D-Ribose 5-phosphate + D-Xylulose 5-phosphate <=> Glyceraldehyde 3-phosphate + Sedoheptulose 7-phosphate | cytoplasm | 2.2.1.1 | TM_1762 or (TM_0953 and TM_0954) | -
lactaldehyde dehydrogenase | H2O + L-Lactaldehyde + Nicotinamide adenine dinucleotide <=> 2 H+ + L-Lactate + Nicotinamide adenine dinucleotide - reduced | cytoplasm | - | - | -
L-lactate dehydrogenase | L-Lactate + Nicotinamide adenine dinucleotide <=> H+ + Nicotinamide adenine dinucleotide - reduced + Pyruvate | cytoplasm | 1.1.1.27 | TM_1867 | -
pyruvate carboxylase | ATP + Bicarbonate + Pyruvate => ADP + H+ + Oxaloacetate + Phosphate | cytoplasm | 6.4.1.1 | - | -
Pyruvate,phosphate dikinase. | ATP + Phosphate + Pyruvate => AMP + H+ + Phosphoenolpyruvate + Diphosphate | cytoplasm | 2.7.9.1 | TM_0272 | -
pyruvate kinase | ADP + H+ + Phosphoenolpyruvate => ATP + Pyruvate | cytoplasm | 2.7.1.40 | TM_0208 | -
L-serine deaminase (rev) | L-Serine <=> Ammonium + Pyruvate | cytoplasm | - | TM_0356 | -
alcohol dehydrogenase (glycerol) | D-Glyceraldehyde + H+ + Nicotinamide adenine dinucleotide - reduced <=> Glycerol + Nicotinamide adenine dinucleotide | cytoplasm | 1.1.1.21, 1.1.1.72 | TM_0111 and TM_0920 | -
glycerol kinase | ATP + Glycerol => ADP + Glycerol 3-phosphate + H+ | cytoplasm | 2.7.1.30 | TM_0952 or TM_1430 | -
glucuronosyltransferase (tryptophanyl) | L-Tryptophan + UDP-D-glucuronate <=> tryptophanyl-beta-D-glucuronide + UDP | cytoplasm | - | - | -
beta-glucuronidase (tryptophanyl) | H2O + tryptophanyl-beta-D-glucuronide => D-Glucuronate + H+ + L-Tryptophan | cytoplasm | - | TM_1062 | -
alpha-glucuronidase, de-branching xylan | H2O + Xylan (4 backbone units, 1 glcur side chain) <=> D-Glucuronate + xylotetraose | cytoplasm | - | TM_0055 or TM_0434 | -
glucuronate isomerase (D-glucuronate) | D-Glucuronate <=> D-Fructuronate | cytoplasm | 5.3.1.12 | TM_0064 | -
Mannonate oxidoreductase | D-Mannonate + Nicotinamide adenine dinucleotide <=> D-Fructuronate + H+ + Nicotinamide adenine dinucleotide - reduced | cytoplasm | 1.1.1.57 | TM_0068 | -
exo-xylosidase | 3 H2O + xylotetraose <=> 4 D-Xylose | cytoplasm | - | TM_0025 or TM_0076 | -
xylose isomerase | D-Xylose <=> D-Xylulose | cytoplasm | 5.3.1.5 | TM_1667 | -
xylulokinase | ATP + D-Xylulose => ADP + H+ + D-Xylulose 5-phosphate | cytoplasm | 2.7.1.17 | TM_0116 | -
L-ribulose-phosphate 4-epimerase | L-Ribulose 5-phosphate <=> D-Xylulose 5-phosphate | cytoplasm | 5.1.3.4 | TM_0283 | -
ribulose 5-phosphate 3-epimerase | D-Ribulose 5-phosphate <=> D-Xylulose 5-phosphate | cytoplasm | 5.1.3.1 | TM_1718 | -
exo-xylosidase | 2 H2O + xylotriose <=> 3 D-Xylose | cytoplasm | - | TM_0025 or TM_0076 | -
exo-xylosidase | H2O + Xylobiose <=> 2 D-Xylose | cytoplasm | - | TM_0025 or TM_0076 | -
Tryptophanyl-tRNA synthetase | ATP + tRNA(Trp) + L-Tryptophan => AMP + Diphosphate + L-Tryptophanyl-tRNA(Trp) | cytoplasm | 6.1.1.2 | TM_0492 | -
tryptophan synthase (indoleglycerol phosphate) | C'-(3-Indolyl)-glycerol 3-phosphate => Glyceraldehyde 3-phosphate + Indole | cytoplasm | 4.1.2.8, 4.2.1.20 | TM_0137 | -
tryptophan synthase (indole) | Indole + L-Serine => H2O + L-Tryptophan | cytoplasm | 4.2.1.122, 4.2.1.20 | TM_0138 or TM_0539 | -
chorismate mutase reversible | chorismate <=> Prephenate | cytoplasm | - | TM_0155 | -
phosphoglycerate mutase | D-Glycerate 2-phosphate <=> 3-Phospho-D-glycerate | cytoplasm | 5.4.2.1, 5.4.2.11, 5.4.2.12 | TM_1774 or TM_1374 | -
phosphoglycerate dehydrogenase | 3-Phospho-D-glycerate + Nicotinamide adenine dinucleotide => 3-Phosphohydroxypyruvate + H+ + Nicotinamide adenine dinucleotide - reduced | cytoplasm | 1.1.1.95 | TM_0327 | -
malic enzyme (NAD) | L-Malate + Nicotinamide adenine dinucleotide => CO2 + Nicotinamide adenine dinucleotide - reduced + Pyruvate | cytoplasm | 1.1.1.38, 1.1.1.39 | TM_0542 | -
succinyl-CoA synthetase (ADP-forming) | ATP + Coenzyme A + Succinate <=> ADP + Phosphate + Succinyl-CoA | cytoplasm | 6.2.1.5 | - | -
L-allo-Threonine Aldolase | L-Allo-threonine <=> Acetaldehyde + Glycine | cytoplasm | - | TM_1744 | -
Threonine Aldolase | L-Threonine <=> Acetaldehyde + Glycine | cytoplasm | - | TM_1744 | -
purine-nucleoside phosphorylase (Deoxyguanosine) | Deoxyguanosine + Phosphate <=> 2-Deoxy-D-ribose 1-phosphate + Guanine | cytoplasm | 2.4.2.1, 2.4.2.4 | TM_1737 or TM_1596 | -
thymidine phosphorylase | Phosphate + Thymidine <=> 2-Deoxy-D-ribose 1-phosphate + Thymine | cytoplasm | 2.4.2.2, 2.4.2.4 | TM_1653 | -
guanine phosphoribosyltransferase | Guanine + 5-Phospho-alpha-D-ribose 1-diphosphate => GMP + Diphosphate | cytoplasm | 2.4.2.22, 2.4.2.7, 2.4.2.8 | TM_1384 | -
guanylate kinase (GMP:ATP) | ATP + GMP <=> ADP + GDP | cytoplasm | 2.7.4.8 | TM_1689 | -
5'-nucleotidase (GMP) | GMP + H2O => Guanosine + Phosphate | cytoplasm | 3.1.3.5 | TM_1662 or TM_1878 | -
purine-nucleoside phosphorylase (Guanosine) | Guanosine + Phosphate <=> Guanine + alpha-D-Ribose 1-phosphate | cytoplasm | 2.4.2.1, 2.4.2.15 | TM_1737 or TM_1596 | -
purine-nucleoside phosphorylase | Phosphate + N-Ribosylnicotinamide <=> H+ + Nicotinamide + alpha-D-Ribose 1-phosphate | cytoplasm | 2.4.2, 2.4.2.1 | TM_1737 or TM_1596 | -
nicotinamidase | H2O + Nicotinamide => Nicotinate + Ammonium | cytoplasm | 3.5.1.19 | TM_0475 | -
phosphopentomutase | alpha-D-Ribose 1-phosphate <=> alpha-D-Ribose 5-phosphate | cytoplasm | 5.4.2, 5.4.2.2, 5.4.2.7 | TM_0167 | -
phosphoribosylpyrophosphate synthetase | ATP + alpha-D-Ribose 5-phosphate <=> AMP + H+ + 5-Phospho-alpha-D-ribose 1-diphosphate | cytoplasm | 2.7.6.1 | TM_1628 | -
ATP phosphoribosyltransferase reversible | ATP + 5-Phospho-alpha-D-ribose 1-diphosphate <=> Diphosphate + 1-(5-Phosphoribosyl)-ATP | cytoplasm | - | TM_1042 and TM_1043 | -
phosphoribosyl-ATP pyrophosphatase | H2O + 1-(5-Phosphoribosyl)-ATP => H+ + Diphosphate + 1-(5-Phosphoribosyl)-AMP | cytoplasm | 3.6.1.31 | TM_1035 | -
phosphoribosyl-AMP cyclohydrolase | H2O + 1-(5-Phosphoribosyl)-AMP => 1-(5-Phosphoribosyl)-5-[(5-phosphoribosylamino)methylideneamino]imidazole-4-carboxamide | cytoplasm | 3.5.4.19 | TM_1035 | -
1-(5-phosphoribosyl)-5-[(5-phosphoribosylamino)methylideneamino)imidazole-4-carboxamide isomerase (irreversible) | 1-(5-Phosphoribosyl)-5-[(5-phosphoribosylamino)methylideneamino]imidazole-4-carboxamide => 5-[(5-phospho-1-deoxyribulos-1-ylamino)methylideneamino]-1-(5-phosphoribosyl)imidazole-4-carboxamide | cytoplasm | - | TM_1037 | -
Imidazole-glycerol-3-phosphate synthase | L-Glutamine + 5-[(5-phospho-1-deoxyribulos-1-ylamino)methylideneamino]-1-(5-phosphoribosyl)imidazole-4-carboxamide => 5-Amino-1-(5-Phospho-D-ribosyl)imidazole-4-carboxamide + D-erythro-1-(Imidazol-4-yl)glycerol 3-phosphate + L-Glutamate + H+ | cytoplasm | 2.4.2.-, 4.1.3.-, 4.3.2. | TM_1036 and TM_1038 | -
imidazoleglycerol-phosphate dehydratase | D-erythro-1-(Imidazol-4-yl)glycerol 3-phosphate => H2O + 3-(Imidazol-4-yl)-2-oxopropyl phosphate | cytoplasm | 4.2.1.19 | TM_1039 | -
glutamine phosphoribosyldiphosphate amidotransferase | L-Glutamine + H2O + 5-Phospho-alpha-D-ribose 1-diphosphate => L-Glutamate + Diphosphate + 5-Phospho-beta-D-ribosylamine | cytoplasm | 2.4.2.14 | TM_1247 | -
hypoxanthine phosphoribosyltransferase (Hypoxanthine) | Hypoxanthine + 5-Phospho-alpha-D-ribose 1-diphosphate => IMP + Diphosphate | cytoplasm | 2.4.2.8 | TM_0206 | -
IMP dehydrogenase | H2O + IMP + Nicotinamide adenine dinucleotide => H+ + Nicotinamide adenine dinucleotide - reduced + Xanthosine 5'-phosphate | cytoplasm | 1.1.1.205 | TM_1347 | -
GMP synthase | ATP + L-Glutamine + H2O + Xanthosine 5'-phosphate => AMP + L-Glutamate + GMP + 2 H+ + Diphosphate | cytoplasm | 6.3.5.2 | TM_1820 | -
5'-nucleotidase (XMP) | H2O + Xanthosine 5'-phosphate => Phosphate + Xanthosine | cytoplasm | 3.1.3.5 | TM_1662 or TM_1878 | -
5'-nucleotidase (IMP) | H2O + IMP => Inosine + Phosphate | cytoplasm | 3.1.3.5, 3.1.3.99 | TM_1662 or TM_1878 | -
purine-nucleoside phosphorylase (Inosine) | Inosine + Phosphate <=> Hypoxanthine + alpha-D-Ribose 1-phosphate | cytoplasm | 2.4.2.1, 2.4.2.15 | TM_1737 or TM_1596 | -
pyrimidine-nucleoside phosphorylase (cytosine) | Cytosine + alpha-D-Ribose 1-phosphate => Cytidine + Phosphate | cytoplasm | 2.4.2.2 | TM_1653 | -
cytidine deaminase | Cytidine + H2O + H+ => Ammonium + Uridine | cytoplasm | 3.5.4.5 | TM_0846 | -
cytidine kinase (GTP) | Cytidine + GTP => CMP + GDP + H+ | cytoplasm | 2.7.1.213, 2.7.1.48 | TM_0751 | -
orotate phosphoribosyltransferase | Orotidine 5'-phosphate + Diphosphate <=> Orotate + 5-Phospho-alpha-D-ribose 1-diphosphate | cytoplasm | 2.4.2.10 | TM_0331 | -
dihydoorotic acid dehydrogenase | (S)-Dihydroorotate + Nicotinamide adenine dinucleotide <=> Nicotinamide adenine dinucleotide - reduced + Orotate | cytoplasm | - | TM_0333 and TM_0334 | -
uracil phosphoribosyltransferase | 5-Phospho-alpha-D-ribose 1-diphosphate + Uracil => Diphosphate + UMP | cytoplasm | 2.4.2.9 | TM_0721 | -
xanthine phosphoribosyltransferase | 5-Phospho-alpha-D-ribose 1-diphosphate + Xanthine => Diphosphate + Xanthosine 5'-phosphate | cytoplasm | 2.4.2.22, 2.4.2.8 | TM_0206 | -
ribokinase reversible | ATP + D-Ribose <=> ADP + H+ + alpha-D-Ribose 5-phosphate | cytoplasm | - | TM_0960 | -
ribose-5-phosphate isomerase | alpha-D-Ribose 5-phosphate <=> D-Ribulose 5-phosphate | cytoplasm | 5.3.1.6 | TM_1080 | -
3,4-Dihydroxy-2-butanone-4-phosphate synthase | D-Ribulose 5-phosphate => 3,4-dihydroxy-2-butanone 4-phosphate + Formate + H+ | cytoplasm | 4.1.99.12 | TM_1826 | -
riboflavin synthase | 4-(1-D-Ribitylamino)-5-aminouracil + 3,4-dihydroxy-2-butanone 4-phosphate => 6,7-Dimethyl-8-(1-D-ribityl)lumazine + 2 H2O + Phosphate | cytoplasm | 2.5.1.78, 2.5.1.9 | TM_1827 and TM_1825 | -
riboflavin synthase | 2 6,7-Dimethyl-8-(1-D-ribityl)lumazine => 4-(1-D-Ribitylamino)-5-aminouracil + Riboflavin | cytoplasm | 2.5.1.9 | TM_1827 and TM_1825 | -
riboflavin kinase | ATP + Riboflavin => ADP + FMN + H+ | cytoplasm | 2.7.1.26 | TM_0857 | -
FMN adenylyltransferase | ATP + FMN + H+ => Flavin adenine dinucleotide oxidized + Diphosphate | cytoplasm | 2.7.7.2 | TM_0857 | -
methionine synthase | 5-Methyltetrahydrofolate + L-Homocysteine => H+ + L-Methionine + 5,6,7,8-Tetrahydrofolate | cytoplasm | 2.1.1.13 | TM_0268 or TM_0269 | -
methionine adenosyltransferase | ATP + H2O + L-Methionine => S-Adenosyl-L-methionine + Phosphate + Diphosphate | cytoplasm | 2.5.1.6 | TM_1658 | -
adenosylmethionine decarboxylase | S-Adenosyl-L-methionine + H+ => S-Adenosylmethioninamine + CO2 | cytoplasm | 4.1.1.50 | TM_0655 | -
spermidine synthase | S-Adenosylmethioninamine + Putrescine => 5-Methylthioadenosine + H+ + Spermidine | cytoplasm | 2.5.1.16 | TM_0654 | -